2-keto-4-pentenoate (cpd27712) in ModelSEED biochemistry

formula C5H5O3, charge -1, mass 114.0; SMILES CC=CC(=O)C(=O)[O-]; InChIKey IWARWSDDJHGZOW-UHFFFAOYSA-M

Synonyms: 2-keto-4-pentenoic acid; 2-ketopent-4-enoic acid; 2-oxo-4-pentenoate; 2-oxopent-4-enoate; 2-oxopentenoate; oxopent-4-enoate

MetaCyc OXOPENTENOATE

Formed in:
- H2O + 2-Hydroxy-6-oxo-hept-2,4-dienoate => Acetate + H+ + 2-keto-4-pentenoate (rxn17395, EC 3.7.1.-)
- H2O + 2,6-Dioxo-6-phenylhexa-3-enoate => H+ + Benzoate + 2-keto-4-pentenoate (rxn18912, EC 3.7.1.8)
- H2O + 2-Hydroxymuconic semialdehyde => Formate + H+ + 2-keto-4-pentenoate (rxn18913, EC 3.7.1.9)
- H+ + (2Z)-5-oxohex-2-enedioate => CO2 + 2-keto-4-pentenoate (rxn18926, EC 4.1.1.77)
- H2O + L-2-Amino-4-chloropent-4-enoate <=> NH3 + H+ + Cl- + 2-keto-4-pentenoate (rxn18962, EC 4.5.1.4)
- H2O + 2-Hydroxy-6-oxo-6-(2-hydroxyphenyl)-hexa-2,4-dienoate => H+ + SALC + 2-keto-4-pentenoate (rxn20768, EC 3.7.1.8)
- H+ + (3Z)-2-oxohex-3-enedioate => CO2 + 2-keto-4-pentenoate (rxn20892)
- H2O + (2Z,4Z)-2-hydroxy-6-oxonona-2,4-dienoic acid => H+ + Butyrate + 2-keto-4-pentenoate (rxn23428, EC 3.7.1.-)
- H2O + 2-hydroxy-6-oxo-6-(2,3-dihydroxyphenyl)-hexa-2,4-dienoate => H+ + 2,3-Dihydroxybenzoate + 2-keto-4-pentenoate (rxn23440, EC 3.7.1.8)
- H2O + 2-Hydroxy-6-oxo-7-methylocta-2,4-dienoate => H+ + Isobutyrate + 2-keto-4-pentenoate (rxn24185, EC 3.7.1.-)
- Oxopent-4-enoate <=> 2-keto-4-pentenoate (rxn24278)
- 5-hydroxy-2-oxopentanoate <=> H2O + 2-keto-4-pentenoate (rxn25412)
- H2O + O2 + (2S)-2-amino-4-pent-4-enoate => NH3 + H2O2 + 2-keto-4-pentenoate (rxn60361)
Consumed in:
- H2O + 2-keto-4-pentenoate <=> 4-Hydroxy-2-oxovalerate (rxn17400, EC 4.2.1.80)
- 2-keto-4-pentenoate <=> 2 H+ + 2-oxopenta-3,4-dienoate (rxn25413, EC 1.-.-.-)
- 2-keto-4-pentenoate <=> (2Z)-2-hydroxypenta-2,4-dienoate (rxn42984)
- Acceptor + 2-keto-4-pentenoate <=> 2-oxopenta-3,4-dienoate + Donor-H2 (rxn48215)